malZ
Escherichia coli K-12 MG1655, RegulonDB 14.5

Location: 422518-424332, forward strand
Promoter sequences: the transcription start is the capital letter

Genes in order:
1. malZ (b0403): maltodextrin glucosidase

Transcription units:
- malZ, from promoter malZp, start -23 from malZ, sequence tcccccaaatatccttcagatgatgagtgatcctgcattaggctatggcaaggtgatcagAttttcatcacaggggaatta; activated by MalT-maltotriose-ATP; ends at a mapped terminator. Weak evidence, PMID 1918057.
